MNXR137638: Chromium (VI) Reductase

Reaction: 3 methylmenaquinone 7 [side 1] + 2 Cr(OH)3 [side 2] + 2 H2O [side 2] = 3 methymenaquinol 7 [side 1] + 2 chromic acid [side 2]
Not balanced or not checked. Transport between compartments.

The same reaction in each source database:
- ModelSEED rxn13684 (Chromium (VI) Reductase; CRMR2): chromate [inside] + 1.5 methymenaquinol 7 [outside] = H2O [inside] + Cr(OH)3 [inside] + 1.5 methylmenaquinone 7 [outside]
